Threonine metabolism in Acetobacter tropicalis
Subsystem of Ankrah2021 - Genome scale metabolic model of Drosophila gut microbe Acetobacter tropicalis (BioModels MODEL2002040004), a genome-scale metabolic model of Acetobacter tropicalis. It holds 1 reaction and 2 genes.

reaction | equation | compartment | EC | gene rule | PMID
Threonine aldolase | L-Threonine -> Acetaldehyde + Glycine | cytoplasm | 4.1.2.5 | AtDm6_0282 or AtDm6_0843 | -

Genes: AtDm6_0282, AtDm6_0843